MNXR146874: reaction in the MetaNetX namespace

Reaction: Protein = L-Valyl-tRNA(Val)
Not balanced or not checked.
Compounds:
- Protein (MNXM733321; keggC:C00017), C4H6N2O3*2, charge 0, SMILES [*][C@H](N)C(=O)N[C@@H]([*])C(=O)O
- L-Valyl-tRNA(Val) (MNXM741265; keggC:C02554), C25H38N6O17P2*2, charge 0, SMILES [*][C@@H]1O[C@H](CO)[C@@H](OP(=O)(O)OC[C@H]2O[C@@H]([*])[C@H](O)[C@@H]2OP(=O)(O)OC[C@H]2O[C@@H](N3C=NC4=C3N=CN=C4N)[C@H](OC(=O)[C@@H](N)C(C)C)[C@@H]2O)[C@H]1O

The same reaction in each source database:
- KEGG R00168: Protein <=> L-Valyl-tRNA(Val)
